Organism: Pseudomonas aeruginosa PAO1
Location: Unknown
General function: metabolic process
Specific function: transferase activity, transferring acyl groups other than amino-acyl groups, catalytic activity

Gene Ontology:
Function: transferase activity, transferring acyl groups other than amino-acyl groups; catalytic activity
Process: metabolic process

Protein: hypothetical protein (PA1016)